One subsystem of iUMN146_1321, a genome-scale metabolic model of Escherichia coli UM146: 15 reactions and 10 genes.

1. Murein polymerizing transglycosylase
   2 Undecaprenyl-diphospho-N-acetylmuramoyl-(N-acetylglucosamine)-L-ala-D-glu-meso-2,6-diaminopimeloyl-D-ala-D-ala [cytosol] → 2 H+ [cytosol] + Two linked disacharide pentapeptide murein units (uncrosslinked, middle of chain) [periplasm] + 2 Undecaprenyl diphosphate [cytosol]
   Genes: (mrcA [UM146_17035] and UM146_11980) or (mrcB [UM146_23555] and UM146_11980) or (UM146_11980 and pbpC)

2. Murein crosslinking transpeptidase 1A:(A2pm->D-ala) (periplasm)
   Two linked disacharide pentapeptide murein units (uncrosslinked, middle of chain) → D-Alanine + Two disacharide linked murein units, pentapeptide crosslinked tetrapeptide (A2pm->D-ala) (middle of chain)  (periplasm)
   Genes: UM146_23205 or UM146_14340 or mrcB [UM146_23555] or mrcA [UM146_17035]

3. Murein D,D-carboxypeptidase (murein5px4p) (periplasm), EC 3.4.16.4
   H2O + Two disacharide linked murein units, pentapeptide crosslinked tetrapeptide (A2pm->D-ala) (middle of chain) → D-Alanine + Two disacharide linked murein units, tetrapeptide corsslinked tetrapeptide (A2pm->D-ala) (middle of chain)  (periplasm)
   Genes: UM146_14355 or UM146_00470 or UM146_13455 or dacD [UM146_06735]

4. Murein L,D-carboxypeptidase (murein5px4p) (periplasm), EC 3.4.17.13
   H2O + Two disacharide linked murein units, pentapeptide crosslinked tetrapeptide (A2pm->D-ala) (middle of chain) → D-Alanyl-D-alanine + Two disacharide linked murein units, tripeptide crosslinked tetrapeptide (A2pm->D-ala) (middle of chain)  (periplasm)

5. Murein crosslinking transpeptidase 1B:(A2pm->A2pm) (periplasm)
   Two linked disacharide pentapeptide murein units (uncrosslinked, middle of chain) → D-Alanyl-D-alanine + Two disacharide linked murein units, pentapeptide corsslinked tripeptide (A2pm->A2pm) (middle of chain)  (periplasm)
   Genes: mrcB [UM146_23555] or mrcA [UM146_17035]

6. Murein L,D-carboxypeptidase (murein5px3p) (periplasm), EC 3.4.17.13
   H2O + Two disacharide linked murein units, pentapeptide corsslinked tripeptide (A2pm->A2pm) (middle of chain) → D-Alanyl-D-alanine + Two disacharide linked murein units, tripeptide crosslinked tripeptide (A2pm->A2pm) (middle of chain)  (periplasm)

7. Murein D,D-carboxypeptidase (murein5p5p) (periplasm), EC 3.4.16.4
   H2O + Two linked disacharide pentapeptide murein units (uncrosslinked, middle of chain) → D-Alanine + Two linked disacharide pentapeptide and tetrapeptide murein units (uncrosslinked, middle of chain)  (periplasm)
   Genes: UM146_14355 or UM146_00470 or UM146_13455 or dacD [UM146_06735]

8. Murein D,D-carboxypeptidase (murein5p4p) (periplasm), EC 3.4.16.4
   H2O + Two linked disacharide pentapeptide and tetrapeptide murein units (uncrosslinked, middle of chain) → D-Alanine + Two linked disacharide tetrapeptide murein units (uncrosslinked, middle of chain)  (periplasm)
   Genes: UM146_14355 or UM146_00470 or UM146_13455 or dacD [UM146_06735]

9. Murein L,D-carboxypeptidase (murein4p4p) (periplasm), EC 3.4.17.13
   H2O + Two linked disacharide tetrapeptide murein units (uncrosslinked, middle of chain) → D-Alanine + Two linked disacharide tetrapeptide and tripeptide murein units (uncrosslinked, middle of chain)  (periplasm)

10. Murein L,D-carboxypeptidase (murein4p3p) (periplasm), EC 3.4.17.13
   H2O + Two linked disacharide tetrapeptide and tripeptide murein units (uncrosslinked, middle of chain) → D-Alanine + Two linked disacharide tripeptide murein units (uncrosslinked, middle of chain)  (periplasm)

11. Murein polymerizing transglycosylase 2 (three linked units)
   Two linked disacharide pentapeptide murein units (uncrosslinked, middle of chain) [periplasm] + Undecaprenyl-diphospho-N-acetylmuramoyl-(N-acetylglucosamine)-L-ala-D-glu-meso-2,6-diaminopimeloyl-D-ala-D-ala [cytosol] → H+ [cytosol] + Three linked disacharide pentapeptide murein units (uncrosslinked, middle of chain) [periplasm] + Undecaprenyl diphosphate [cytosol]
   Genes: (mrcA [UM146_17035] and UM146_11980) or (mrcB [UM146_23555] and UM146_11980) or (UM146_11980 and pbpC)

12. Murein crosslinking transpeptidase 1A:(A2pm->D-ala) (periplasm)
   Three linked disacharide pentapeptide murein units (uncrosslinked, middle of chain) → 2 D-Alanine + Three disacharide linked murein units (pentapeptide crosslinked tetrapeptide (A2pm->D-ala) tetrapeptide corsslinked tetrapeptide (A2pm->D-ala)) (middle of chain)  (periplasm)
   Genes: UM146_23205 or UM146_14340 or mrcA [UM146_17035] or mrcB [UM146_23555]

13. Murein D,D-carboxypeptidase (murein5px4px4p) (periplasm), EC 3.4.16.4
   H2O + Three disacharide linked murein units (pentapeptide crosslinked tetrapeptide (A2pm->D-ala) tetrapeptide corsslinked tetrapeptide (A2pm->D-ala)) (middle of chain) → D-Alanine + Three disacharide linked murein units (tetrapeptide crosslinked tetrapeptide (A2pm->D-ala) & tetrapeptide corsslinked tetrapeptide (A2pm->D-ala)) (middle of chain)  (periplasm)
   Genes: UM146_14355 or UM146_00470 or UM146_13455 or dacD [UM146_06735]

14. Murein L,D-carboxypeptidase (murein5p5p) (periplasm), EC 3.4.17.13
   H2O + Two linked disacharide pentapeptide murein units (uncrosslinked, middle of chain) → D-Alanyl-D-alanine + Two linked disacharide pentapeptide and tripeptide murein units (uncrosslinked, middle of chain)  (periplasm)

15. Murein D,D-carboxypeptidase (murein5p3p) (periplasm), EC 3.4.16.4
   H2O + Two linked disacharide pentapeptide and tripeptide murein units (uncrosslinked, middle of chain) → D-Alanine + Two linked disacharide tetrapeptide and tripeptide murein units (uncrosslinked, middle of chain)  (periplasm)
   Genes: UM146_14355 or UM146_00470 or UM146_13455 or dacD [UM146_06735]

Subsystem: Murein Biosynthesis